Peptidoglycan recycling in Actinobacillus pleuropneumoniae serotype 5b (strain L20)

Class: Cell wall biogenesis

Member: Anhydro-N-acetylmuramic acid kinase, gene anmK (APL_1535), UniProt A3N2I3, EC 2.7.1.170
  1,6-anhydro-N-acetyl-beta-muramate + ATP + H2O = N-acetyl-D-muramate 6-phosphate + ADP + H(+) [RHEA:24952]
  Function: Catalyzes the specific phosphorylation of 1,6-anhydro-N-acetylmuramic acid (anhMurNAc) with the simultaneous cleavage of the 1,6-anhydro ring, generating MurNAc-6-P. Is required for the utilization of anhMurNAc either imported from the medium or derived from its own cell wall murein, and thus plays a role in cell wall recycling.
  Evidence for the pathway: by sequence model
Member: N-acetylmuramic acid 6-phosphate etherase, gene murQ (APL_1536), UniProt A3N2I4, EC 4.2.1.126
  N-acetyl-D-muramate 6-phosphate + H2O = N-acetyl-D-glucosamine 6-phosphate + (R)-lactate [RHEA:26410]
  Function: Specifically catalyzes the cleavage of the D-lactyl ether substituent of MurNAc 6-phosphate, producing GlcNAc 6-phosphate and D-lactate. Together with AnmK, is also required for the utilization of anhydro-N-acetylmuramic acid (anhMurNAc) either imported from the medium or derived from its own cell wall murein, and thus plays a role in cell wall recycling.
  Evidence for the pathway: by sequence model
Member: Beta-hexosaminidase, gene nagZ (APL_1111), UniProt A3N1B7, EC 3.2.1.52
  Hydrolysis of terminal non-reducing N-acetyl-D-hexosamine residues in N-acetyl-beta-D-hexosaminides.
  Location: Cytoplasm
  Evidence for the pathway: by sequence model
